Reaction: 2-Oxobutyrate + Cysteine <-> Aminobutyrate + Ketoacid (SABIO-RK)
MetaNetX Reaction: MNXR133116

Aedes aegypti: kynurenine---oxoglutarate transaminase (EC 2.6.1.7), KAT (Q95VY4). Source: Cysteine and keto acids modulate mosquito kynurenine aminotransferase catalyzed kynurenic acid production (PMID 15556614).
  2-Oxobutyrate + Cysteine => Ketoacid + Aminobutyrate; rate law Michaelis-Menten; recombinant; pH 8.5, 45 °C; concentration(2-Oxobutyrate) 0.01 M, kcat 3.433 ± 0.3167 s^-1, concentration(Cysteine) 0.0004 to 0.1 M, kcat/Km(Cysteine) 2650 M^-1 s^-1, concentration(unknown compound) 0.04 mg/ml, Km(Cysteine) 0.0013 ± 0.0006 M